Data on one enzyme class from the literature (BRENDA) (part 8 of 9)
Reaction: hydrolysis of (1->3)-beta-D-glucosidic linkages in (1->3)-beta-D-glucans
Natural substrates and products in Apium graveolens: cell wall glucan + H2O -> reducing sugar + ? (from Fusarium oxysporum f. sp. apii, possible inducible antimicrobial defense system in plants) [Krebs 1993]
Substrates and products in Apium graveolens: laminarin + H2O -> D-glucose + ? [Krebs 1993]
Specific activity in Apium graveolens: 78.4 µmol/min/mg [Krebs 1993]
Localisation in Apium graveolens: intracellular [Krebs 1993]
Source tissue in Apium graveolens: root [Krebs 1993]
Molecular weight in Apium graveolens: 35000 Da (SDS-PAGE) [Krebs 1993]
pH optimum in Apium graveolens: 5.2 [Krebs 1993]
pH stability in Apium graveolens: 4.6 (50% remaining activity) [Krebs 1993]; 6.2 (50% remaining activity) [Krebs 1993]
Purification in Apium graveolens: to homogeneity, affinity chromatography [Krebs 1993]
Substrates and products in Pisum sativum: laminarin + H2O -> D-glucose + ? (accumulation of the enzyme after inoculation with fungi, involvement in pathogenesis in relation to active plant defense) [Mauch 1988]
Source tissue in Pisum sativum: pod (increase of two isoenzymes, G1 and G2, after inoculation by Fusarium solani) [Mauch 1988]
Variants in Pisum sativum: plants resistant to infection by Orobanche crenata, enzyme is differently expressed in cells near the penetration point [Perez-de-Luque 2006]
Molecular weight in Pisum sativum: 33500 Da (isoform G1, SDS-PAGE) [Mauch 1988]; 34300 Da (isoform G2, SDS-PAGE) [Mauch 1988]
pH optimum in Pisum sativum: 5.1 (isoform G1) [Mauch 1988]; 5.4 (isoform G2) [Mauch 1988]
Purification in Pisum sativum: to homogeneity, 2step chromatography [Mauch 1988]
Application in Pisum sativum: agriculture (upon infection by Oronbanche crenata, enzyme is differently expressed in cells of a resistant host near the penetration point) [Perez-de-Luque 2006]
Substrates and products in Yarrowia lipolytica: carboxymethyl-cellulose + H2O -> ? (carboxymethyl-cellulose is only hydrolyzed by YlCrh1Sp) [Hwang 2006]; laminarin + H2O -> D-glucose + ? [Hwang 2006]; lichenan + H2O -> ? (lichenan is only hydrolyzed by YlCrh1Sp) [Hwang 2006]; YlCrh2Sp does not hydrolyze carboxymethyl-cellulose, pustulan, and lichenan [Hwang 2006]; pustulan + H2O -> ? (pustulan is only hydrolyzed by YlCrh1Sp) [Hwang 2006]
Specific activity in Yarrowia lipolytica: 403 µmol/min/mg (purified YlCrh2S, using laminarin as substrate, at 30°C) [Hwang 2006]; 3349 µmol/min/mg (purified YlCrh1S, using laminarin as substrate, at 30°C) [Hwang 2006]
Purification in Yarrowia lipolytica: ammonium sulfate precipitation and His affinity chromatography using ProBond nickel-chelating resin [Hwang 2006]
Natural substrates and products in Flavobacterium sp. 4221: beta-1,3-glucan + H2O -> laminaribiose + D-glucose [Rasmussen 2008]
Localisation in Flavobacterium sp. 4221: extracellular [Rasmussen 2008]
Source tissue in Flavobacterium sp. 4221: culture supernatant [Rasmussen 2008]
pH optimum in Flavobacterium sp. 4221: 6 [Rasmussen 2008]
Temperature optimum in Flavobacterium sp. 4221: 30-35 [Rasmussen 2008]
Temperature range in Flavobacterium sp. 4221: 30-35 °C [Rasmussen 2008]
Thermal stability in Flavobacterium sp. 4221: more than 50% of maximal activity at 5°C [Rasmussen 2008]
Cloning in Flavobacterium sp. 4221: expression in Escherichia coli [Rasmussen 2008]
Application in Flavobacterium sp. 4221: biotechnology (beta-1,3-glucanases may be useful in fungal transformations or other biotechnological applications where low-temperature cell wall disintegration is preferred) [Rasmussen 2008]
Natural substrates and products in Pedobacter sp. 4236: beta-1,3-glucan + H2O -> laminaribiose + D-glucose [Rasmussen 2008]
Localisation in Pedobacter sp. 4236: extracellular [Rasmussen 2008]
Source tissue in Pedobacter sp. 4236: culture supernatant [Rasmussen 2008]
pH optimum in Pedobacter sp. 4236: 6 [Rasmussen 2008]
Temperature optimum in Pedobacter sp. 4236: 30-35 [Rasmussen 2008]
Temperature range in Pedobacter sp. 4236: 30-35 °C [Rasmussen 2008]
Thermal stability in Pedobacter sp. 4236: more than 50% of maximal activity at 5°C [Rasmussen 2008]
Cloning in Pedobacter sp. 4236: expression in Escherichia coli and Lactococcus lactis [Rasmussen 2008]
Application in Pedobacter sp. 4236: biotechnology (beta-1,3-glucanases may be useful in fungal transformations or other biotechnological applications where low-temperature cell wall disintegration is preferred) [Rasmussen 2008]
Substrates and products in Coprinopsis cinerea ATCC MYA-4618: barley beta-glucan + H2O -> ? [Zhou 2015]; laminarihexaose + H2O -> ? [Zhou 2015]; laminaripentaose + H2O -> ? [Zhou 2015]; laminaritriose + H2O -> D-glucose + laminaribiose [Zhou 2015]; no substrates: laminaribiose, pustulan, carboxymethyl cellulose [Zhou 2015]; barley beta-glucan + H2O -> ? (highest activity) [Wang 2017]; carboxymethyl-pachyman + H2O -> ? [Wang 2017]; laminarin + H2O -> ? (lowest activity) [Wang 2017]; the enzyme does not act on substrates containing only beta-1,4-glycosidic bondas (like carboxymethyl cellulose) or beta-1,6-glycosidic bonds (like pustulan) [Wang 2017]; periodate-oxidized laminarin + H2O -> ? [Wang 2017]
Substrates and products in Cellulosimicrobium cellulans DK-1: laminariheptaose + H2O -> ? [Tanabe 2011]; laminarin + H2O -> ? [Tanabe 2011]; laminaripentaose + H2O -> ? [Tanabe 2011]; no substrate: laminaribiose or laminaritriose, carboxymethyl cellulose, chitin, and pustulan [Tanabe 2011]; laminarihexaose + H2O -> ? [Oda 2018]; laminaribiose + H2O -> ? (wild-type enzyme performs glucosidase activity on laminarioligosaccharides, while the mutant performs transglycosylation) [Hantani 2018]; laminaritriose + H2O -> ? (wild-type enzyme performs glucosidase activity on laminarioligosaccharides, while the mutant performs transglycosylation) [Hantani 2018]
Natural substrates and products in Drosera rotundifolia: laminarin + H2O -> ? [Michalko 2013]; the enzyme is inducible with a complex plant beta-glucan laminarin from which it releases simple saccharides when supplied to leaves as a substrate [Michalko 2013]
Expression in Drosera rotundifolia: up-regulated (the enzyme is inducible with a complex plant beta-glucan laminarin from which it releases simple saccharides when supplied to leaves as a substrate) [Michalko 2013]
Localisation in Drosera rotundifolia: extracellular (the enzyme is secreted) [Michalko 2013]
Source tissue in Drosera rotundifolia: mucilage [Michalko 2013]
Subunits in Drosera rotundifolia: x * 60000-90000, SDS-PAGE [Michalko 2013]
pH optimum in Drosera rotundifolia: 5.2 (assay at) [Michalko 2013]
Temperature Optimum [Ā°C] in Drosera rotundifolia: 37 (assay at) [Michalko 2013]
Natural substrates and products in Arabidopsis thaliana: callose + H2O -> ? [Vaddepalli 2017]
Function in Arabidopsis thaliana: physiological function (the atypical beta-1,3 glucanase zerzaust acts in a non-cell-autonomous manner and is required for cell wall organization during tissue morphogenesis) [Vaddepalli 2017]
Localisation in Arabidopsis thaliana: apoplast [Vaddepalli 2017]; cell wall [Vaddepalli 2017]
Source tissue in Arabidopsis thaliana: cotyledon [Vaddepalli 2017]; plant ovule [Vaddepalli 2017]
Natural substrates and products in Helix pomatia: paramylon + H2O -> ? [Gissibl 2018]
Substrates and products in Helix pomatia: hydrothermal microwave pretreatment of substrate paramylon at 170 °C for 2 min is established to facilitate the enzymatic production of soluble bioactive beta-1,3-glucans from the recalcitrant substrate paramylon, structure comparisons of paramylon granules with and without heat treatment, overview. Virtual absence of enzymatic hydrolysis of paramylon pretreated at the lower incubation temperatures may be explained by steric hindrance of the enzymes [Gissibl 2018]; paramylon + H2O -> ? (action of endo-beta-1,3-glucanase on the microwave-pretreated paramylon produces soluble beta-1,3-glucans with degrees of polymerisation (DP) ranging from 2-59) [Gissibl 2018]
Activators (+) in Helix pomatia: hydrothermal microwave pretreatment of substrate paramylon at 170°C for 2 min is established to facilitate and enhance the enzymatic production of soluble bioactive beta-1,3-glucans from the recalcitrant substrate paramylon, structure comparisons of paramylon granules with and without heat treatment, overview. Virtual absence of enzymatic hydrolysis of paramylon pretreated at the lower incubation temperatures may be explained by steric hindrance of the enzymes [Gissibl 2018]
pH optimum in Helix pomatia: 5 (assay at) [Gissibl 2018]
Temperature optimum in Helix pomatia: 37 °C (assay at) [Gissibl 2018]
Application in Helix pomatia: pharmacology (action of endo-beta-1,3-glucanase on the microwave-pretreated paramylon produces soluble beta-1,3-glucans with degrees of polymerisation (DP) ranging from 2-59. The hydrolysis products induce TNFalpha production exhibiting an immunostimulatory effect on murine J774 macrophages) [Gissibl 2018]
Substrates and products in Malus domestica: carboxy-methylated pachyman + H2O -> ? [Menu-Bouaouiche 2003]; no substrate: starch, cellulose, chitin, chitosan [Menu-Bouaouiche 2003]
Specific activity in Malus domestica: 0.042 µmol/min/mg (pH 5.0, 37°C) [Menu-Bouaouiche 2003]; 0.048 µmol/min/mg (pH 4.0, 37°C) [Menu-Bouaouiche 2003]
Source tissue in Malus domestica: fruit [Menu-Bouaouiche 2003]
Subunits in Malus domestica: x * 20000, SDS-PAGE [Menu-Bouaouiche 2003]
Molecular weight in Malus domestica: 20000 Da (x * 20000, SDS-PAGE) [Menu-Bouaouiche 2003]
Purification in Malus domestica: partial [Menu-Bouaouiche 2003]
Substrates and products in Prunus avium: carboxy-methylated pachyman + H2O -> ? [Menu-Bouaouiche 2003]; no substrate: starch, cellulose, chitin, chitosan [Menu-Bouaouiche 2003]
Specific activity in Prunus avium: 0.114 µmol/min/mg (pH 5.0, 37°C) [Menu-Bouaouiche 2003]; 0.18 µmol/min/mg (pH 4.0, 37°C) [Menu-Bouaouiche 2003]
Source tissue in Prunus avium: fruit [Menu-Bouaouiche 2003]
Subunits in Prunus avium: x * 20000, SDS-PAGE [Menu-Bouaouiche 2003]
Molecular weight in Prunus avium: 20000 Da (x * 20000, SDS-PAGE) [Menu-Bouaouiche 2003]
Purification in Prunus avium: partial [Menu-Bouaouiche 2003]
Substrates and products in Nocardiopsis sp.: laminarin + H2O -> D-glucose + ? [Fibriansah 2007]
Metals and ions in Nocardiopsis sp.: Ca2+ (one calcium ion is bound on the convex face of the protein, suggesting to play a role in stabilizing the protein structure) [Fibriansah 2007]
Inhibitors (-) in Nocardiopsis sp.: 3,4-epoxybutyl-beta-D-cellobioside [Fibriansah 2007]
Variants in Nocardiopsis sp.: W118A (the mutant almost abolishes its activity) [Fibriansah 2007]
Crystal structure in Nocardiopsis sp.: hanging drop vapour diffusion method with 0.1 M Tris-HCl (pH 8.0), 1.5 M ammonium sulfate, 0.1 M sodium chloride, and 1% (v/v) ethanol [Fibriansah 2007]
Cloning in Nocardiopsis sp.: expressed in Escherichia coli strain B834(DE3) [Fibriansah 2007]
Substrates and products in Rhizomucor miehei CAU432: 2 laminaripentaose + H2O -> octasaccharide + ? (transglycosylation activity, product is a linear beta-1,3-octasaccharide containing an intrachain beta-1,6 linkage) [Qin 2016]; curdlan + H2O -> laminaribiose + laminaritriose [Qin 2016]; laminaripentaose + H2O -> laminaritetraose + ? (efficient hydrolytic activity) [Qin 2016]; laminaritetraose + H2O -> laminaritriose + ? (efficient hydrolytic activity) [Qin 2016]; the enzyme hardly cleaves the beta-1,3 linkage in laminaribiose [Qin 2016]; reduced laminarin + H2O -> laminarioligosaccharides [Qin 2016]; reduced laminarin + H2O -> laminaritriose + laminaritetraose + laminari-oligosaccharides (high hydrolytic activity) [Qin 2016]
Function in Pneumocystis murina: physiological function (enzyme is able to digest Pneumocystis cell wall and release major surface glycoprotein) [Kutty 2015]
Source tissue in Pneumocystis murina: cyst (localizes exclusively to the cyst form) [Kutty 2015]
Post-translational modification in Pneumocystis murina: proteolytic modification (sequence contains a signal peptide) [Kutty 2015]
Subunits in Pneumocystis murina: x * 90000, calculated, x * 105000, SDS-PAGE [Kutty 2015]
Molecular weight in Pneumocystis murina: 90000 Da [Kutty 2015]; 105000 Da [Kutty 2015]
Cloning in Pneumocystis murina: expression in Escherichia coli [Kutty 2015]
Function in Saccharum hybrid cultivar Yacheng05-179: physiological function (the enzyme is involved in defense against the invasion of Sporisorium scitamineum and salt and heavy metal stresses) [Su 2016]
Expression in Saccharum hybrid cultivar Yacheng05-179: up-regulated (enzyme expression partially increases (12 h) under NaCl stress, and is steadily up-regulated from 6 to 24 h upon abscisic acid, H2O2, and CdCl2 treatments) [Su 2016]
Localisation in Saccharum hybrid cultivar Yacheng05-179: plasma membrane [Su 2016]
Subunits in Saccharum hybrid cultivar Yacheng05-179: x * 52780, calculated from amino acid sequence [Su 2016]
pI in Saccharum hybrid cultivar Yacheng05-179: 5.8 (calculated from amino acid sequence) [Su 2016]
Cloning in Saccharum hybrid cultivar Yacheng05-179: expressed in Nicotiana benthamiana leaves [Su 2016]
Substrates and products in Formosa algae KMM 3553: laminarin + H2O -> ? (100% activity) [Kusaykin 2017]; laminarin + H2O -> laminaritrisaccharides + laminaritetrasaccharides (laminarin from Saccharina cichorioides with molecular weight of 3.5 kDa) [Kusaykin 2017]; lichenan + H2O -> ? (1.1% activity compared to laminarin) [Kusaykin 2017]; the enzyme catalyzes transfer of glyconic part of substrate molecule on methyl-beta-D-xylopyranoside, glycerol and methyl-alpha-D-glucopyranoside [Kusaykin 2017]; the enzyme has no ability to degrade pachiman, aubasidan, pustulan, pullulan, amylopectin, and carboxymethyl-cellulose [Kusaykin 2017]; enzyme catalyzes transfer of the glyconic part of a substrate molecule on methyl-beta-D-xylopyranoside, glycerol and methyl-alpha-D-glucopyranoside. Low activity on yeast glucan, no substrates: pachyman and aubasidan, pustulan, pullulan, amylopectin, and carboxymethylcellulose [Kusaykin 2017]; periodate-oxidized laminarin + H2O -> ? (98% activity compared to laminarin) [Kusaykin 2017]; periodate-oxidized laminarin + H2O -> ? [Kusaykin 2017]
Substrates and products in Strongylocentrotus intermedius: 4-nitrophenyl beta-D-glucopyranoside + H2O -> 4-nitrophenol + D-glucopyranose (7% of activity compared to laminaran from Laminaria cichorioides) [Sova 2003]; carboxymethylated pachyman + H2O -> D-glucose + ? (24% of activity compared to laminaran from Laminaria cichorioides) [Sova 2003]; laminaran from Laminaria cichorioides + H2O -> D-glucose + ? (product: glucose content in products about 33%, retention of the glycoside bond configuration) [Sova 2003]; lichenan + H2O -> D-glucose + ? (22% of activity compared to laminaran from Laminaria cichorioides) [Sova 2003]; pachyman + H2O -> D-glucose + ? (13% of activity compared to laminaran from Laminaria cichorioides) [Sova 2003]; periodate-oxidized laminaran + H2O -> D-glucose + ? (85% of activity compared to laminaran from Laminaria cichorioides) [Sova 2003]
Source tissue in Strongylocentrotus intermedius: egg (unfertilized) [Sova 2003]
Substrates and products in Candida albicans: laminarin + H2O -> ? [Esteban 2005]; no substrate: pustulan, p-nitrophenyl-beta-D-glucopyranoside [Esteban 2005]
Source tissue in Candida albicans: culture fluid [Esteban 2005]
Variants in Candida albicans: enzyme disruption mutant, no further effects on growth rate of mutant strains, but results in formation of chains of cells. Enzyme gene is able to complement eng1 mutants in Saccharomyces cerevisiae [Esteban 2005]
Subunits in Candida albicans: x * 124157, calculated [Esteban 2005]
Molecular weight in Candida albicans: 124157 Da (x * 124157, calculated) [Esteban 2005]
Substrates and products in Paenibacillus barengoltzii: curdlan + H2O -> ? [Qin 2017]
Variants in Paenibacillus barengoltzii: H245A (inactive) [Qin 2017]
Crystal structure in Paenibacillus barengoltzii: sitting drop vapor diffusion method, using 1.2 M di-ammonium tartrate pH 7.0 [Qin 2017]
Cloning in Paenibacillus barengoltzii: expressed in Escherichia coli BL21(DE3) cells [Qin 2017]
Purification in Paenibacillus barengoltzii: Ni-IDA column chromatography and Sephacryl S-100 gel filtration [Qin 2017]
Substrates and products in Eulota maakii: carboxymethylated pachyman + H2O -> D-glucose + ? (7% of activity compared to laminaran from Laminaria cichorioides) [Sova 2003]; laminaran from Laminaria cichorioides + H2O -> D-glucose + ? (product: glucose content in products about 90%) [Sova 2003]; lichenan + H2O -> D-glucose + ? (16% of activity compared to laminaran from Laminaria cichorioides) [Sova 2003]; no substrate: pachyman, p-nitrophenyl-beta-D-glucopyranoside [Sova 2003]; periodate-oxidized laminaran + H2O -> D-glucose + ? (0.5% of activity compared to laminaran from Laminaria cichorioides) [Sova 2003]
Source tissue in Eulota maakii: egg (unfertilized) [Sova 2003]
Natural substrates and products in Trichoderma asperellum: beta-glucan + H2O -> ? [Gastebois 2010]
Substrates and products in Trichoderma asperellum: beta-glucan + H2O -> ? (macro- and micro-assay method development and evaluation, overview) [Gastebois 2010]
Specific activity in Trichoderma asperellum: activities in macro- and micro-assay, statistics, overview [Gastebois 2010]
Source tissue in Trichoderma asperellum: spore [Gastebois 2010]
Temperature optimum in Trichoderma asperellum: 40 °C (assay at) [Gastebois 2010]
Natural substrates and products in Trichoderma sp.: beta-glucan + H2O -> ? [Gastebois 2010]
Substrates and products in Trichoderma sp.: beta-glucan + H2O -> ? (macro- and micro-assay method development and evaluation, overview) [Gastebois 2010]
Specific activity in Trichoderma sp.: activities in macro- and micro-assay, statistics, overview [Gastebois 2010]
Source tissue in Trichoderma sp.: spore [Gastebois 2010]
Temperature optimum in Trichoderma sp.: 40 °C (assay at) [Gastebois 2010]
Activators (+) in Musa sp.: protein level and enzymatic activity of beta-1,3-glucanase are substantially increased with considerable decrease in fruit firmness by ethylene treatment and reduced exposure to white light conditions [Roy Choudhury 2010]
Expression in Musa sp.: down-regulated (auxin and cold treatment negatively regulate gene expression. Transcript level is markedly decreased by constant exposure to white light) [Roy Choudhury 2010]; wound treatment does not induce beta-1,3-glucanase expression [Roy Choudhury 2010]; up-regulated (exogenous application of ethylene strongly stimulates beta-1,3-glucanase transcript accumulation, and abscisic acid partially induces the expression of the gene) [Roy Choudhury 2010]
Source tissue in Musa sp.: fruit [Roy Choudhury 2010]
Application in Musa sp.: agriculture (protein level and enzymatic activity of beta-1,3-glucanase are substantially increased with considerable decrease in fruit firmness by ethylene treatment and reduced exposure to white light conditions) [Roy Choudhury 2010]
Function in Debaryomyces hansenii: evolution (the enzyme belongs to glycosyl hydrolase family 1) [Corbaci 2018]; metabolism (killer toxin produced by Debaryomyces hansenii strains TEM8 and TEM17 shows amino acid sequence homologies with enzyme DEHA2G18766p from Debaryomyces hansenii strain CBS 767, overview. The sequence homology between the killer toxins and beta-1,3-glucanase suggests this glucanase activity might be involved in the killing action of the toxins) [Corbaci 2018]
Subunits in Debaryomyces hansenii: x * 31500, SDS-PAGE [Corbaci 2018]
Cloning in Debaryomyces hansenii: gene DEHA2G18766g [Corbaci 2018]
Substrates and products in Alkalihalobacillus clausii: (1-3)-beta-D-glucan + H2O -> laminaritriose + laminaritetraose (if derived from marine organisms, other(1-3)-beta-D-glucans are not substrate; product: main products) [Miyanishi 2003]
Activators (+) in Alkalihalobacillus clausii: CaCl2 (in presence of, increase in optimum temperature and thermostability) [Miyanishi 2003]
Subunits in Alkalihalobacillus clausii: x * 71000, SDS-PAGE [Miyanishi 2003]
Molecular weight in Alkalihalobacillus clausii: 71000 Da (x * 71000, SDS-PAGE) [Miyanishi 2003]
pH stability in Alkalihalobacillus clausii: 5.3-11.5 [Miyanishi 2003]
Substrates and products in Thermobifida fusca YX-ER1: beta-glucan + H2O -> ? [McGrath 2009]; laminarin + H2O -> ? [McGrath 2009]; lichenan + H2O -> ? [McGrath 2009]; substrate specificities of wild-type and mutant enzymes, overview [McGrath 2009]; pachyman + H2O -> ? [McGrath 2009]
Natural substrates and products in Zobellia galactanivorans DSM 12802: laminarin + H2O -> ? [Labourel 2014]
Substrates and products in Zobellia galactanivorans DSM 12802: Glc-beta-(1->4)-Glc-beta-(1->3)-Glc-beta-(1->4)-Glc + H2O -> D-glucose + Glc-beta-(1->4)-Glc-beta-(1->3)-Glc (product: containing one beta-1,4-linkage separated by one beta-1,3-linkage, i.e. G4G3G, which is not further degraded) [Labourel 2014]; laminarin + H2O -> ? (the wild-type enzyme displays a bent topology adapted to the binding of helical-shaped laminarin) [Labourel 2014]; laminaritriose + H2O -> D-glucose + laminaribiose (the smallest oligosaccharide that can be degraded by the enzyme) [Labourel 2014]; the enzyme specifically cleaves beta-1,4-linkages next to beta-1,3-linkages and is active on linear 1,3-beta-D-glucans with 3-6 monomers and on a glucan tetrasaccharide containing two beta-1,4-linkages separated by one beta-1,3-linkage. The activity towards beta-1,4-linkages is much lower than towards beta-1,3-linkages. Enzyme-substrate complex structure analysis using wild-type and mutant enzymes with glucan oligomers, binding structure and substrate recognition, overview [Labourel 2014]

Enzyme: EC 3.2.1.39: glucan endo-1,3-beta-D-glucosidase.
Protein in Apium graveolens: studied in [Krebs 1993]
Protein in Pisum sativum: studied in [Mauch 1988]; infected by Orobanche crenata [Perez-de-Luque 2006]
Protein in Yarrowia lipolytica: studied in [Hwang 2006]
Names used in Yarrowia lipolytica: YlCrh1Sp (soluble enzyme form lacking the C-terminal consensus sequence for GPI anchoring and showing glycosidase activity on laminarin) [Hwang 2006]; YlCrh2Sp (soluble enzyme form lacking the C-terminal consensus sequence for GPI anchoring and showing glycosidase activity on laminarin) [Hwang 2006]
Protein in Flavobacterium sp. 4221: glc4221-1 (B4XEK5) [Rasmussen 2008]
Names used in Flavobacterium sp. 4221: beta-1,3-glucanase [Rasmussen 2008]
Protein in Pedobacter sp. 4236: glc4236-1 (B4XEK7) [Rasmussen 2008]
Names used in Pedobacter sp. 4236: beta-1,3-glucanase [Rasmussen 2008]
Protein in Coprinopsis cinerea ATCC MYA-4618: CC1G_04051 (A8NVR5) [Zhou 2015]
Protein in Cellulosimicrobium cellulans DK-1: enzyme comprises a catalytic domain of the glycoside hydrolase family 16 and a C-terminal carbohydrate-binding module family 13 [Tanabe 2011]; G1ED17 [Oda 2018]; P22222 (i.e. Arthrobacter luteus) [Hantani 2018]
Protein in Drosera rotundifolia: studied in [Michalko 2013]
Names used in Drosera rotundifolia: acidic endo-beta-1,3-glucanase [Michalko 2013]
Protein in Arabidopsis thaliana: studied in [Vaddepalli 2017]
Names used in Arabidopsis thaliana: beta-1,3-glucanase [Vaddepalli 2017]; zerzaust [Vaddepalli 2017]; ZET [Vaddepalli 2017]
Protein in Helix pomatia: studied in [Gissibl 2018]
Names used in Helix pomatia: beta-1,3-D-glucanase [Gissibl 2018]; endo-beta-1,3-glucanase [Gissibl 2018]
Protein in Malus domestica: cv. Jonagold [Menu-Bouaouiche 2003]
Protein in Prunus avium: cv. Bruine biggareau [Menu-Bouaouiche 2003]
Protein in Nocardiopsis sp.: studied in [Fibriansah 2006, Fibriansah 2007]
Names used in Nocardiopsis sp.: BglF [Fibriansah 2006]; endo-beta-1,3-glucanase [Fibriansah 2007]
Protein in Rhizomucor miehei CAU432: ENG1 (A0A023I7E1) (gene RmLam81A) [Zhou 2013]; A0A0K0M737 [Qin 2016]
Protein in Pneumocystis murina: A0A097PII7 [Kutty 2015]
Names used in Pneumocystis murina: Eng [Kutty 2015]
Protein in Saccharum hybrid cultivar Yacheng05-179: A0A1C8C9F4 [Su 2016]
Names used in Saccharum hybrid cultivar Yacheng05-179: beta-1,3-glucanase [Su 2016]; GLUD2 [Su 2016]
Protein in Formosa algae KMM 3553: A0A0B5GQL6 [Kusaykin 2017]
Protein in Strongylocentrotus intermedius: studied in [Sova 2003]
Protein in Candida albicans: enzyme expression is decreased during the hyphal transition [Esteban 2005]
Names used in Candida albicans: CaENG [Esteban 2005]
Protein in Paenibacillus barengoltzii: A0A1S4NYE1 [Qin 2017]
Names used in Paenibacillus barengoltzii: beta-1,3-glucanase [Qin 2017]; Bgl64A [Qin 2017]
Protein in Eulota maakii: studied in [Sova 2003]
Protein in Trichoderma asperellum: studied in [Gastebois 2010]
Names used in Trichoderma asperellum: beta-1,3-glucanase [Gastebois 2010]
Protein in Trichoderma sp.: isolated from Brazilian Cerrado soil [Gastebois 2010]
Names used in Trichoderma sp.: beta-1,3-glucanase [Gastebois 2010]
Protein in Musa sp.: AAA group, subgroup Cavendish, cv. Giant governor [Roy Choudhury 2010]
Protein in Debaryomyces hansenii: DEHA2G18766g (Q6BHG6) (i.e. Torulaspora hansenii) [Corbaci 2018]
Names used in Debaryomyces hansenii: DEHA2G18766g [Corbaci 2018]; DEHA2G18766p [Corbaci 2018]
Protein in Alkalihalobacillus clausii: NM-1 [Miyanishi 2003]
Protein in Thermobifida fusca YX-ER1: studied in [McGrath 2009]
Protein in Zobellia galactanivorans DSM 12802: lamA (G0L5X4) (gene Zobellia_2431) [Labourel 2014]

References:
[Krebs 1993] Krebs, S.; Grumet, R. Affinity purification and characterization of a beta-1,3-glucanase from celery (1993), Plant Sci., 93, 31-39.
[Mauch 1988] Mauch, F.; Hadwiger, L.A.; Boller, T. Antifungal hydrolases in pea tissue. I. Purification and characterization of two chitinases and two beta-1,3-glucanases differentially regulated during development and in response to fungal infection (1988), Plant Physiol., 87, 325-333.
[Sova 2003] Sova, V.V.; Shirokova, N.I.; Kusaykin, M.I.; Scobun, A.S.; Elyakova, L.A.; Zvyagintseva, T.N. beta-1,3-Glucanase from unfertilized eggs of the sea urchin Strongylocentrotus intermedius. Comparison with beta-1,3-glucanases of marine and terrestrial mollusks (2003), Biochemistry (Moscow), 68, 529-533.
[Menu-Bouaouiche 2003] Menu-Bouaouiche, L.; Vriet, C.; Peumans, W.J.; Barre, A.; Van Damme, E.J.M.; Rouge, P. A molecular basis for the endo-beta-1,3-glucanase activity of the thaumatin-like proteins from edible fruits (2003), Biochimie, 85, 123-131.
[Miyanishi 2003] Miyanishi, N.; Hamada, N.; Kobayashi, T.; Imada, C.; Watanabe, E. Purification and characterization of a novel extracellular beta-1,3-glucanase produced by Bacillus clausii NM-1 isolated from ezo abalone Haliotis discus hannai (2003), J. Biosci. Bioeng., 95, 45-51.
[Fibriansah 2006] Fibriansah, G.; Masuda, S.; Hirose, R.; Hamada, K.; Tanaka, N.; Nakamura, S.; Kumasaka, T. Crystallization and preliminary crystallographic analysis of endo-1,3-beta-glucanase from alkaliphilic Nocardiopsis sp. strain F96 (2006), Acta Crystallogr. Sect. F, F62, 20-22.
[Esteban 2005] Esteban, P.F.; Rios, I.; Garcia, R.; Duenas, E.; Pla, J.; Sanchez, M.; de Aldana, C.R.; Del Rey, F. Characterization of the CaENG1 gene encoding an endo-1,3-beta-glucanase involved in cell separation in Candida albicans (2005), Curr. Microbiol., 51, 385-392.
[Perez-de-Luque 2006] Perez-de-Luque, A.; Gonzalez-Verdejo, C.I.; Lozano, M.D.; Dita, M.A.; Cubero, J.I.; Gonzalez-Melendi, P.; Risueno, M.C.; Rubiales, D. Protein cross-linking, peroxidase and beta-1,3-endoglucanase involved in resistance of pea against Orobanche crenata (2006), J. Exp. Bot., 57, 1461-1469.
[Fibriansah 2007] Fibriansah, G.; Masuda, S.; Koizumi, N.; Nakamura, S.; Kumasaka, T. The 1.3 A crystal structure of a novel endo-beta-1,3-glucanase of glycoside hydrolase family 16 from alkaliphilic Nocardiopsis sp. strain F96 (2007), Proteins Struct. Funct. Bioinform., 69, 683-690.
[Hwang 2006] Hwang, J.; Seo, D.; Kim, J. Soluble forms of YlCrh1p and YlCrh2p, cell wall proteins of Yarrowia lipolytica, have beta-1,3-glycosidase activity (2006), Yeast, 23, 803-812.
[Rasmussen 2008] Rasmussen, M.A.; Madsen, S.M.; Stougaard, P.; Johnsen, M.G. Flavobacterium sp. strain 4221 and Pedobacter sp. strain 4236 beta-1,3-glucanases that are active at low temperatures (2008), Appl. Environ. Microbiol., 74, 7070-7072.
[Gastebois 2010] Gastebois, A.; Mouyna, I.; Simenel, C.; Clavaud, C.; Coddeville, B.; Delepierre, M.; Latge, J.P.; Fontaine, T. Characterization of a new beta(1-3)-glucan branching activity of Aspergillus fumigatus (2010), J. Biol. Chem., 285, 2386-2396.
[McGrath 2009] McGrath, C.; Vuong, T.; Wilson, D. Site-directed mutagenesis to probe catalysis by a Thermobifida fusca beta-1,3-glucanase (Lam81A) (2009), Protein Eng. Des. Sel., 22, 375-382.
[Tanabe 2011] Tanabe, Y.; Oda, M. Molecular characterization of endo-1,3-beta-glucanase from Cellulosimicrobium cellulans: Effects of carbohydrate-binding module on enzymatic function and stability (2011), Biochim. Biophys. Acta, 1814, 1713-1719.
[Roy Choudhury 2010] Roy Choudhury, S.; Roy, S.; Singh, S.K.; Sengupta, D.N. Molecular characterization and differential expression of beta-1,3-glucanase during ripening in banana fruit in response to ethylene, auxin, ABA, wounding, cold and light-dark cycles (2010), Plant Cell Rep., 29, 813-828.
[Labourel 2014] Labourel, A.; Jam, M.; Jeudy, A.; Hehemann, J.H.; Czjzek, M.; Michel, G. The beta-glucanase ZgLamA from Zobellia galactanivorans evolved a bent active site adapted for efficient degradation of algal laminarin (2014), J. Biol. Chem., 289, 2027-2042.
[Zhou 2013] Zhou, P.; Chen, Z.; Yan, Q.; Yang, S.; Hilgenfeld, R.; Jiang, Z. The structure of a glycoside hydrolase family 81 endo-?-1,3-glucanase. (2013), Acta Crystallogr. Sect. D, 69, 2027-2038.
[Michalko 2013] Michalko, J.; Socha, P.; Meszaros, P.; Blehova”, A.; Libantova”, J.; Moravci­kova, J.; Matus­kova, I. Glucan-rich diet is digested and taken up by the carnivorous sundew (Drosera rotundifolia L.): implication for a novel role of plant beta-1,3-glucanases (2013), Planta, 238, 715-725.
[Kutty 2015] Kutty, G.; Davis, A.; Ma, L.; Taubenberger, J.; Kovacs, J. Pneumocystis encodes a functional endo-beta-1,3-glucanase that is expressed exclusively in cysts (2015), J. Infect. Dis., 211, 719-728.
[Zhou 2015] Zhou, Y.; Zhang, W.; Liu, Z.; Wang, J.; Yuan, S. Purification, characterization and synergism in autolysis of a group of 1,3-beta-glucan hydrolases from the pilei of Coprinopsis cinerea fruiting bodies (2015), Microbiology, 161, 1978-1989.
[Qin 2016] Qin, Z.; Yan, Q.; Yang, S.; Jiang, Z. Modulating the function of a beta-1,3-glucanosyltransferase to that of an endo-beta-1,3-glucanase by structure-based protein engineering (2016), Appl. Microbiol. Biotechnol., 100, 1765-1776 .
[Oda 2018] Oda, M.; Inaba, S.; Kamiya, N.; Bekker, G.J.; Mikami, B. Structural and thermodynamic characterization of endo-1,3-beta-glucanase Insights into the substrate recognition mechanism (2018), Biochim. Biophys. Acta, 1866, 415-425 .
[Qin 2017] Qin, Z.; Yang, D.; You, X.; Liu, Y.; Hu, S.; Yan, Q.; Yang, S.; Jiang, Z. The recognition mechanism of triple-helical beta-1,3-glucan by a beta-1,3-glucanase (2017), Chem. Commun. (Camb.), 53, 9368-9371 .
[Vaddepalli 2017] Vaddepalli, P.; Fulton, L.; Wieland, J.; Wassmer, K.; Schaeffer, M.; Ranf, S.; Schneitz, K. The cell wall-localized atypical beta-1,3 glucanase ZERZAUST controls tissue morphogenesis in (2017), Development, 144, 2259-2269 .
[Su 2016] Su, Y.; Wang, Z.; Liu, F.; Li, Z.; Peng, Q.; Guo, J.; Xu, L.; Que, Y. Isolation and characterization of ScGluD2, a new sugarcane beta-1,3-glucanase D family gene induced by Sporisorium scitamineum, ABA, H2O2, NaCl, and CdCl2 stresses (2016), Front. Plant Sci., 7, 1348 .
[Wang 2017] Wang, J.; Kang, L.; Liu, Z.; Yuan, S. Gene cloning, heterologous expression and characterization of a Coprinopsis cinerea endo-beta-1,3(4)-glucanase (2017), Fungal Biol., 121, 61-68 .
[Kusaykin 2017] Kusaykin, M.I.; Belik, A.A.; Kovalchuk, S.N.; Dmitrenok, P.S.; Rasskazov, V.A.; Isakov, V.V.; Zvyagintseva, T.N. A new recombinant endo-1,3-beta-D-glucanase from the marine bacterium Formosa algae KMM 3553 enzyme characteristics and transglycosylation products analysis (2017), World J. Microbiol. Biotechnol., 33, 40 .
[Gissibl 2018] Gissibl, A.; Care, A.; Parker, L.M.; Iqbal, S.; Hobba, G; Nevalainen, H.; Sunna, A. Microwave pretreatment of paramylon enhances the enzymatic production of soluble beta-1,3-glucans with immunostimulatory activity (2018), Carbohydr. Polym., 196, 339-347 .
[Corbaci 2018] Corbaci, C.; Ucar, F.B. Purification, characterization and in vivo biocontrol efficiency of killer toxins from Debaryomyces hansenii strains (2018), Int. J. Biol. Macromol., 119, 1077-1082 .
[Hantani 2018] Hantani, Y.; Motoki, S.; Miyagawa, A.; Yamamura, H.; Oda, M. Transglycosylation activity of catalytic domain mutant of endo-1,3-beta-glucanase from Cellulosimicrobium cellulans (2018), Protein Pept. Lett., 25, 734-739 .